Hccs: innate immunity interactions
Curated in InnateDB. Organism: Mus musculus.

- XIAP physically interacts with Hccs (physical interaction). gst pull down, PMID 16858406; anti tag coimmunoprecipitation, fibroblast, kidney, PMID 16858406